# 20S proteasome subunit alpha 3
KEGG ortholog K02728
Symbol: PSMA4
EC: 3.4.25.1

[Pathways]
  Proteasome (map03050)
  Alzheimer disease (map05010)
  Parkinson disease (map05012)
  Amyotrophic lateral sclerosis (map05014)
  Huntington disease (map05016)
  Spinocerebellar ataxia (map05017)
  Prion disease (map05020)
  Pathways of neurodegeneration - multiple diseases (map05022)

[Functional classification]
  KEGG Orthology (KO) > Brite Hierarchies > Protein families: metabolism > Peptidases and inhibitors
  KEGG Orthology (KO) > Brite Hierarchies > Protein families: genetic information processing > Proteasome
  Enzymes > 3. Hydrolases > 3.4  Acting on peptide bonds (peptidases) > 3.4.25  Threonine endopeptidases > 3.4.25.1  proteasome endopeptidase complex
  Peptidases and inhibitors > Threonine peptidases > Family T1: proteasome family
  Proteasome > Eukaryotic proteasome > Core particles (20S proteasome) > alpha type subunits

[Genes in model organisms]
  Homo sapiens (human): PSMA4
  Mus musculus (house mouse): Psma4
  Drosophila melanogaster (fruit fly): Prosalpha3T, Prosalpha3
  Caenorhabditis elegans (nematode): pas-3
  Saccharomyces cerevisiae (budding yeast): PRE9
  Arabidopsis thaliana (thale cress): PAC1, AT4G15165
  Rattus norvegicus (rat): Psma4
  Danio rerio (zebrafish): psma4
  Schizosaccharomyces pombe (fission yeast): pre9
  Oryza sativa japonica (Japanese rice): 107278560, OsJ_20263, PAC1A

[Cross-references]
  COG: COG0638

[References]
  Hirano Y et al. Large- and small-scale purification of mammalian 26S proteasomes. Methods Enzymol 399:227-40 (2005) doi:10.1016/S0076-6879(05)99015-0
  Huber EM et al. Immuno- and constitutive proteasome crystal structures reveal differences in substrate and inhibitor specificity. Cell 148:727-38 (2012) doi:10.1016/j.cell.2011.12.030
